Candidate Homo sapiens genes, from OCR of the figure and alias matching: ACE, TEC, HAL
Candidate Mus musculus genes, from OCR of the figure and alias matching: oh, Dh, Ace, te, Om, Tec, tip, stu, Hal, ci

Caption: Examples of pathway engineering and combinatorial biosynthesis to generate new analogs: A. exchange of 6-deoxyerythronolide synthase (DEBS) AT2 and KR6 domains with rapAT2 and rapDH/KR4 domains from rapamycin synthase (RAPS) (). B. exchange of daptomycin Dpt module 11 and subunit DptD with corresponding module and subunit from A54145 pathway (LptABCD) (). Loading module and subunit DptA are not shown as it is unchanged and the parent daptomycin structure is shown in . C. swapping of tailoring genes clo-hal (halogenase) and novO (methyltransferase) between clorobiocin and novobiocin pathways ().
Paper: Metabolic Engineering for the Production of Natural Products. Lauren B. Pickens, et al. Annu Rev Chem Biomol Eng. ;2:211-236. PMC4077471, F3
Pathway figure: Examples of pathway engineering and combinatorial biosynthesis to generate new analogs: A
